Caption: The Try-IDO1/TDO-KYN pathway and immune escape. IDO1 is constitutively expressed in fibroblast, tumor cells, and DCs, and can be upregulated by IL-10 and IFN-γ, whereas TDO is only expressed in hepatocytes. When IDO1 and TDO are activated, they promote Try degradation and KYN accumulation. Try depletion can activate GCN2 and inhibit the mTORC1 signaling. The KYN can bind to AhR in NK cells, Tregs, and DCs. Therefore, the Try-IDO1/TDO-KYN pathway cooperatively modulates immune cells (e.g., DCs, macrophage, Treg, and T cells) to regulate anti-inflammatory cytokine production, leading to enhanced immunosuppression in the tumor microenvironment.
Paper: Tryptophan and Its Metabolites in Lung Cancer: Basic Functions and Clinical Significance. Chenwei Li, et al. Front Oncol. 2021;11:707277. PMC8377361, F1
Pathway figure: Tryptophan and Its Metabolites in Lung Cancer: Basic Functions and Clinical Significance
